EC 1.1.1.25: shikimate dehydrogenase (NADP+) (BRENDA) (part 6 of 6)
Reaction: shikimate + NADP+ = 3-dehydroshikimate + NADPH + H+

Tahara, K.; Nishiguchi, M.; Funke, E.; Miyazawa, S.I.; Miyama, T.; Milkowski, C. Dehydroquinate dehydratase/shikimate dehydrogenases involved in gallate biosynthesis of the aluminum-tolerant tree species Eucalyptus camaldulensis (2020), Planta, 253, 3 .
Organisms: Eucalyptus camaldulensis
kcat/KM: 0.07 mM-1 s-1 for 3-dehydroshikimate (pH 10.5, 30°C, EcDQD/SDH2, gallate formation); 0.304 mM-1 s-1 for 3-dehydroshikimate (pH 10.5, 30°C, EcDQD/SDH2, gallate formation); 4.16 mM-1 s-1 for 3-dehydroshikimate (pH 7.0, 30°C, EcDQD/SDH3, DQD activity); 5.32 mM-1 s-1 for 3-dehydroshikimate (pH 8.5, temperature not specified in the publication); 5.32 mM-1 s-1 for 3-dehydroshikimate (pH 8.5, 30°C, EcDQD/SDH2, shikimate formation); 22.17 mM-1 s-1 for shikimate (pH 9.0, 30°C, EcDQD/SDH3, shikimate oxidation); 22.2 mM-1 s-1 for shikimate (pH 9.0, temperature not specified in the publication); 65.6 mM-1 s-1 for 3-dehydroshikimate (pH 6.5, 30°C, EcDQD/SDH3, shikimate formation); 65.6 mM-1 s-1 for 3-dehydroshikimate (pH 6.5, temperature not specified in the publication); 71.2 mM-1 s-1 for shikimate (pH 9.0, 30°C, EcDQD/SDH2, shikimate oxidation); 71.3 mM-1 s-1 for shikimate (pH 9.0, temperature not specified in the publication); 96 mM-1 s-1 for 3-dehydroshikimate (pH 7.0, 30°C, EcDQD/SDH2, DQD activity); 134.5 mM-1 s-1 for 3-dehydroshikimate (pH 7.0, 30°C, EcDQD/SDH1, DQD activity); 805 mM-1 s-1 for 3-dehydroshikimate (pH 6.5, temperature not specified in the publication); 805.8 mM-1 s-1 for 3-dehydroshikimate (pH 6.5, 30°C, EcDQD/SDH1, shikimate formation); 1690 mM-1 s-1 for NADP+ (pH 9.0, temperature not specified in the publication); 1691.6 mM-1 s-1 for NADP+ (pH 9.0, 30°C, EcDQD/SDH3, shikimate oxidation); 2070 mM-1 s-1 for NADP+ (pH 9.0, temperature not specified in the publication); 2070.6 mM-1 s-1 for NADP+ (pH 9.0, 30°C, EcDQD/SDH2, shikimate oxidation); 3207.8 mM-1 s-1 for NADPH (pH 6.5, 30°C, EcDQD/SDH3, shikimate formation); 3210 mM-1 s-1 for NADPH (pH 6.5, temperature not specified in the publication); 6300 mM-1 s-1 for NADPH (pH 8.5, temperature not specified in the publication); 6301.4 mM-1 s-1 for NADPH (pH 8.5, 30°C, EcDQD/SDH2, shikimate formation); 7858.6 mM-1 s-1 for NADPH (pH 6.5, 30°C, EcDQD/SDH1, shikimate formation); 7860 mM-1 s-1 for NADPH (pH 6.5, temperature not specified in the publication); 14000 mM-1 s-1 for NADP+ (pH 9.0, temperature not specified in the publication); 14017.7 mM-1 s-1 for NADP+ (pH 9.0, 30°C, EcDQD/SDH1, shikimate oxidation); 23159.5 mM-1 s-1 for shikimate (pH 9.0, 30°C, EcDQD/SDH1, shikimate oxidation); 23200 mM-1 s-1 for shikimate (pH 9.0, temperature not specified in the publication)
Function: evolution (plant SDH enzymes are fused to dehydroquinate dehydratases (DQDs, EC 4.2.1.10) to form bifunctional DQD/SDH enzymes. The DQD activity is observed for EcDQD/SDH1, 2, and 3, but not for EcDQD/SDH4a. Among the active enzymes, EcDQD/SDH1 exhibits the highest DQD activity, followed by EcDQD/SDH2 (about 50% of the EcDQD/SDH1 activity) and EcDQD/SDH3 (about 5% of the EcDQD/SDH1 activity). For shikimate formation from 3-DHS as well as shikimate oxidation to 3-DHS, measurable catalytic activities are detected for EcDQD/SDH1-3, but the activities of EcDQD/SDH2 and 3 are less than 20% of those of EcDQD/SDH1. Regarding the cofactor, EcDQD/SDH1-3 have a clear preference for NADPH/NADP+ over NADH/ NAD+. In contrast, EcDQD/SDH4a and b lack shikimate formation activity. For the reverse reaction, the conversion of shikimate to 3-DHS, EcDQD/SDH4a and b display low enzymatic activity with a preference for NAD+ as the cofactor. Both EcDQD/SDH2 and 3 exhibit relatively high gallate formation activity, in contrast to the low activity of EcDQD/SDH1. The preferred cofactor in this reaction is NADP+); metabolism (shikimate, quinate, and gallate biosynthesis catalyzed by DQD/SDH family enzymes, overview. Plant DQD/SDHs are proposed to link the shikimate pathway to gallate and quinate metabolism); metabolism (shikimate, quinate, and gallate biosynthesis catalyzed by DQD/SDH family enzymes, overview. Plant DQD/SDHs are proposed to link the shikimate pathway to gallate and quinate metabolism. Isozymes EcDQD/SDH2 and 3 from Eucalyptus camaldulensis catalyze the NADP+-dependent oxidation of 3-dehydroshikimate to produce gallate. In Eucalyptus camaldulensis, EcDQD/SDH2 and 3 are co-expressed with UGT84A25a/b and UGT84A26a/b involved in hydrolyzable tannin biosynthesis, catalyze the synthesis of beta-glucogallin); metabolism (shikimate, quinate, and gallate biosynthesis catalyzed by DQD/SDH family enzymes, overview. Plant DQD/SDHs are proposed to link the shikimate pathway to gallate and quinate metabolism. Isozymes EcDQD/SDH2 and 3 from Eucalyptus camaldulensis catalyze the NADP+-dependent oxidation of 3-dehydroshikimate to produce gallate. In Eucalyptus camaldulensis, EcDQD/SDH2 and 3 are co-expressed with UGT84A25a/b and UGT84A26a/b involved in hydrolyzable tannin biosynthesis, they catalyze the synthesis of beta-glucogallin); EcDQD/SDH1 enzyme structure homology modeling using the structure of Arabidopsis thaliana AtDQD/SDH (Uniprot ID Q9SQT8) as template, docking of 3-dehydroshikimate into the active site of the models as well as the crystal structure of PDB ID 2O7S, molecular dynamics simulation of protein-ligand interaction; EcDQD/SDH2 enzyme structure homology modeling using the structure of Arabidopsis thaliana AtDQD/SDH (Uniprot ID Q9SQT8) as template, docking of 3-dehydroshikimate into the active site of the models as well as the crystal structure of PDB ID 2O7S, molecular dynamics simulation of protein-ligand interaction; EcDQD/SDH3 enzyme structure homology modeling using the structure of Arabidopsis thaliana AtDQD/SDH (Uniprot ID Q9SQT8) as template, docking of 3-dehydroshikimate into the active site of the models as well as the crystal structure of PDB ID 2O7S, molecular dynamics simulation of protein-ligand interaction; physiological function (the tree species Eucalyptus camaldulensis shows exceptionally high tolerance against aluminum, a widespread toxic metal in acidic soils. In the roots of Eucalyptus camaldulensis, aluminum is detoxified via the complexation with oenothein B, a hydrolyzable tannin. The biosynthesis of oenothein B involves dehydroquinate dehydratase/shikimate dehydrogenases (EcDQD/SDHs) which catalyzes the formation of gallate, the phenolic constituent of hydrolyzable tannins); physiological function (the tree species Eucalyptus camaldulensis shows exceptionally high tolerance against aluminum, a widespread toxic metal in acidic soils. In the roots of Eucalyptus camaldulensis, aluminum is detoxified via the complexation with oenothein B, a hydrolyzable tannin. The biosynthesis of oenothein B involves dehydroquinate dehydratase/shikimate dehydrogenases (EcDQD/SDHs) which catalyzes the formation of gallate, the phenolic constituent of hydrolyzable tannins. Two enzymes, EcDQD/SDH2 and 3, in Eucalyptus camaldulensis catalyze the NADP+-dependent oxidation of 3-dehydroshikimate to produce gallate. EcDQD/SDH2 and 3 maintain DQD and SDH activities, resulting in a 3-dehydroshikimate supply for gallate formation)
Source tissue: leaf; leaf (highest expression level); comparison of EcDQD/SDH, UGT84A25a/b, and UGT84A26a/b expression patterns in Eucalyptus camaldulensis, relative EcDQD/SDH mRNA levels in the leaves, stems, and roots are plotted against the relative UGT84A25a/b and UGT84A26a/b mRNA levels in the same samples, and determination of concentrations of the metabolites in the different tissues, overview; root; root (lowest expression level); stem (highest expression level); stem (lowest expression level)
pH optimum: 6.5 (shikimate formation activity); 7 (DQD activity); 7.5 (quinate formation activity); 8.5 (shikimate formation activity); 9 (shikimate and quinate oxidation); 10.5 (gallate formation activity)
Temperature optimum: 30 °C (assay at)
Cloning: expression in Escherichia coli as recombinant N-terminal GST-tagged protein; gene EcDQD/SDH1, DNA and amino acid sequence determination and analysis, phylogenetic analysis, recombinant expression of GST-tagged enzyme in Escherichia coli strain BL21-CodonPlus(DE3)-RIL, quantitative real-time RT-PCR enzyme expression analysis; gene EcDQD/SDH2, DNA and amino acid sequence determination and analysis, phylogenetic analysis, recombinant expression of GST-tagged enzyme in Escherichia coli strain BL21-CodonPlus(DE3)-RIL, quantitative real-time RT-PCR enzyme expression analysis; gene EcDQD/SDH3, DNA and amino acid sequence determination and analysis, phylogenetic analysis, recombinant expression of GST-tagged enzyme in Escherichia coli strain BL21-CodonPlus(DE3)-RIL, quantitative real-time RT-PCR enzyme expression analysis
Purification: recombinant GST-tagged enzyme from Escherichia coli strain BL21-CodonPlus(DE3)-RIL by glutathione affinity chromatography and tag cleavage through thrombin
Names used: dehydroquinate dehydratase/shikimate dehydrogenase; EcDQD; EcDQD/SDH; EcDQD/SDH1; EcDQD/SDH2; EcDQD/SDH3; cf. EC 4.2.1.10

Garcia-Guevara, F.; Bravo, I.; Martinez-Anaya, C.; Segovia, L. Cofactor specificity switch in shikimate dehydrogenase by rational design and consensus engineering (2017), Protein Eng. Des. Sel., 30, 533-541 .
Organisms: Escherichia coli
Protein: aroE (P15770)
Natural substrates and products: shikimate + NAD+ <=> 3-dehydroshikimate + NADH + H+; shikimate + NADP+ <=> 3-dehydroshikimate + NADPH + H+
Cofactors: NAD+; NADH; NADP+ (preferred cofactor of the wild-type enzyme); NADPH
KM: Michaelis-Menten kinetics; 0.13 mM for shikimate (pH 9.0, 25°C, recombinant wild-type enzyme)
kcat: 190 s-1 for shikimate (pH 9.0, 25°C, recombinant wild-type enzyme)
kcat/KM: 0.322 mM-1 s-1 for NADP+ (pH 9.0, 25°C, recombinant mutant N149D); 0.457 mM-1 s-1 for NADP+ (pH 9.0, 25°C, recombinant mutant N149D/V152F); 1.42 mM-1 s-1 for NAD+ (pH 9.0, 25°C, recombinant wild-type enzyme); 1.8 mM-1 s-1 for NAD+ (pH 9.0, 25°C, recombinant mutant N149D); 2.217 mM-1 s-1 for NADP+ (pH 9.0, 25°C, recombinant mutant S131A/N149D/V152F); 3.133 mM-1 s-1 for NADP+ (pH 9.0, 25°C, recombinant mutant S131A/L135A/N149D/V152F); 4.17 mM-1 s-1 for NAD+ (pH 9.0, 25°C, recombinant mutant N149D/V152F); 12.55 mM-1 s-1 for NAD+ (pH 9.0, 25°C, recombinant mutant S131A/N149D/V152F); 16.72 mM-1 s-1 for NAD+ (pH 9.0, 25°C, recombinant mutant S131A/L135A/N149D/V152F); 1461.5 mM-1 s-1 for shikimate (pH 9.0, 25°C, recombinant wild-type enzyme); 3200 mM-1 s-1 for NADP+ (pH 9.0, 25°C, recombinant wild-type enzyme)
Variants: A243G (site-directed mutagenesis, the mutant shows altered cofactor specificity compared to wild-type enzyme); D195E (site-directed mutagenesis, the mutant shows altered cofactor specificity compared to wild-type enzyme); invertion of the cofactor specificity from NADP+ to NAD+ on the Escherichia coli wild-type enzyme, effect of consensus mutations, overview. Mutant structure modeling; N149D (site-directed mutagenesis, the mutant shows altered cofactor specificity compared to wild-type enzyme); N149D/V152F (site-directed mutagenesis, the mutant shows altered cofactor specificity compared to wild-type enzyme); S131A (site-directed mutagenesis, the mutant shows altered cofactor specificity compared to wild-type enzyme); S131A/L135A (site-directed mutagenesis, the mutant shows altered cofactor specificity compared to wild-type enzyme); S131A/L135A/N149D/V152F (site-directed mutagenesis, the mutant shows altered cofactor specificity compared to wild-type enzyme); S131A/N149D/V152F (site-directed mutagenesis, the mutant shows altered cofactor specificity compared to wild-type enzyme)
pH optimum: 9 (3-dehydroshikimate formation, assay at)
Temperature optimum: 25 °C (3-dehydroshikimate formation, assay at)
Cloning: gene aroE, recombinant expression of His-tagged wild-type and mutant enzymes in Escherichia coli
Purification: recombinant His-tagged wild-type and mutant enzymes from Escherichia coli by nickel affinity chromatography and dialysis
Names used: AroE; EcoSDH; SDH